Caption: Multiple messengers contribute to NMDAR-induced metaplasticity. Steps involving neurosteroids are recent additions. The question marks at these steps reflect uncertainty about whether activation of neurosteroid synthesis occurs subsequent to other steps in the pathway or reflects a parallel path to LTP inhibition. As described by , other messengers such as PI3K, mTOR and S6 kinase are also likely to contribute to LTP inhibition. To the right of the main cascade, we list agents that inhibit the particular step and allow LTP induction. Key enzyme inhibitors include FK-506 and cyclosporine for calcineurin, L-N-monomethylarginine (L-NMMA) and L-nitroarginine (L-NOArg) for nitric oxide synthase (NOS) and SB203580 for p38 MAP kinase. Finasteride and dutasteride inhibit 5-alpha reductase a key enzyme in allopregnanolone synthesis and picrotoxin is a GABAAR antagonist. As noted in , interpretation of the effects of picrotoxin is complex because of effects on network excitability.
Paper: NMDA Receptors and Metaplasticity: Mechanisms and Possible Roles in Neuropsychiatric Disorders. Charles F. Zorumski, et al. Neurosci Biobehav Rev. ;36(3):989-1000. PMC3288588, F4
Pathway figure: Multiple messengers contribute to NMDAR-induced metaplasticity
